Reaction: H2O + Sucrose 6-phosphate <-> D-Glucose 6-phosphate + D-Fructose (SABIO-RK)

Streptococcus mutans: beta-fructofuranosidase (EC 3.2.1.26), scrB (P13522). Source: Molecular cloning and characterization of scrB, the structural gene for the Streptococcus mutans phosphoenolpyruvate-dependent sucrose phosphotransferase system sucrose-6-phosphate hydrolase (PMID 3009399).
  H2O + Sucrose 6-phosphate => D-Glucose 6-phosphate + D-Fructose; rate law Michaelis-Menten; recombinant; pH 7.1, 37 °C; concentration(Sucrose 6-phosphate) 0.002 M, Km(Sucrose 6-phosphate) 8e-05 M